Reaction class: C0-C1a:*-Z:*-*
KEGG reaction class RC02487 (atom-type changes at the reaction centre, the different atoms and the matched atoms)

Substrate-product pairs
- Methane / Methylmercury

Reactions
- Methylmercury + H+ <=> Methane + Mercury(2+) (R09339)
